MNXR194876: reaction in the MetaNetX namespace

Reaction: CDP-choline (MNXM1103046) + Rab1b-GDP (MNXM1137245) = CMP (MNXM1103302) + O-Phosphocholine-Rab1b-GDP (MNXM1137244)
Not balanced or not checked.
EC numbers: 2.7.1

The same reaction in each source database:
- SABIO-RK 15434: CDPcholine + Rab1b-GDP = CMP + O-Phosphocholine-Rab1b-GDP
